MNXR166115: protein dithiol:quinone oxidoreductase DsbB

Reaction: [DsbA protein]-dithiol + a quinone = [DsbA protein]-disulfide + a quinol
Not balanced or not checked.
Compounds:
- [DsbA protein]-dithiol (MNXM1091179; rheaG:15884)
- a quinone (MNXM740099; chebi:132124), C6O2*4, charge 0, SMILES [*]C1=C([*])C(=O)C([*])=C([*])C1=O
- [DsbA protein]-disulfide (MNXM1091180; rheaG:15885)
- a quinol (MNXM56807; chebi:24646), C6H2O2*4, charge 0, SMILES [*]C1=C([*])C(O)=C([*])C([*])=C1O
EC numbers: 1.8.5.9 (protein dithiol:quinone oxidoreductase DsbB)

The same reaction in each source database:
- Rhea 20928: [DsbA protein]-dithiol + a quinone = [DsbA protein]-disulfide + a quinol
